Corticosterone (part 1 of 2)
Mus musculus, Comparative Toxicogenomics Database, MeSH D003345

Corticosterone results in decreased expression of mRNA:
- Adora1, Comt, Fkbp5, Slc6a15 (PMID 31344373)
- Arrb1, Arrb2, Gnai2 (PMID 19477151)
- Ccl2, Il6, Lif (PMID 28500787)
- Cfd (PMID 2912985)

Corticosterone results in increased expression of mRNA:
- Adipoq, Cebpd (PMID 34801515)
- Dbi (PMID 16963002)
- Fshb (PMID 16675544)
- Il1b (PMID 29846716)
- Il6 (PMID 30993381)
- Pde2a (PMID 22850435)
- Retn (PMID 15809511)
- Sgk1 (PMID 21655274)
- Tnf (PMID 28500787)

Corticosterone results in decreased expression of protein:
- Dlg4, Gria1, Syn1 (PMID 33872575)
- Bdnf, Crebbp (PMID 22850435)
- Kdr, Nr3c1 (PMID 21647420)
- Cfd (PMID 2912985)
- Gja1 (PMID 40054743)
- Lep (PMID 28186389)

Corticosterone results in increased expression of protein:
- Fos, Th (PMID 28186389)
- Ncs1, Vegfa (PMID 21647420)
- Dkk1 (PMID 21304589)
- Pde2a (PMID 22850435)
- Sgk1 (PMID 21655274)
- Slc1a2 (PMID 17138558)
- Tspo (PMID 40054743)

Corticosterone results in increased phosphorylation of protein:
- Mapk1, Mapk3 (PMID 22850435)
- Pten (PMID 21647420)

Corticosterone results in increased activity of protein:
- Cat (PMID 14730115)
- Nr3c1 (PMID 15249158)

Corticosterone results in decreased phosphorylation of protein:
- Creb1 (PMID 22850435)
- Mtor (PMID 21647420)

Corticosterone results in increased metabolism of protein:
- CYP3A4, CYP3A5 (PMID 20032461)

Corticosterone results in decreased activity of protein:
- Mapk1, Mapk3 (PMID 19733225)

Corticosterone affects the expression of mRNA:
- Il1b (PMID 28500787)

Corticosterone results in increased expression of mRNA alternative form:
- Pde2a (PMID 22850435)

Corticosterone affects the expression of protein:
- Vegfa (PMID 21647420)

Interactions in context:
- ACHE protein inhibits the reaction [Paraoxon results in increased abundance of Corticosterone] (PMID 17005312)
- [Corticosterone co-treated with Physostigmine] results in decreased activity of ACHE protein (PMID 28500787)
- Corticosterone inhibits the reaction [Isoflurophate results in decreased activity of ACHE protein] (PMID 28500787)
- Corticosterone inhibits the reaction [O,O-diethyl O-3,5,6-trichloro-2-pyridyl phosphate results in decreased activity of ACHE protein] (PMID 28500787)
- Edaravone inhibits the reaction [Corticosterone results in decreased expression of ADORA1 mRNA] (PMID 31344373)
- Fluoxetine inhibits the reaction [Corticosterone results in decreased expression of ARRB1 mRNA] (PMID 19477151)
- Fluoxetine inhibits the reaction [Corticosterone results in decreased expression of ARRB2 mRNA] (PMID 19477151)
- 2-(3,4-dimethoxybenzyl)-7-(1-(1-hydroxyethyl)-4-phenylbutyl)-5-methylimidazo(5,1-f)(1,2,4)triazin-4 (3H)-one inhibits the reaction [Corticosterone results in decreased expression of BDNF protein] (PMID 22850435)
- KT 5823 inhibits the reaction [2-(3,4-dimethoxybenzyl)-7-(1-(1-hydroxyethyl)-4-phenylbutyl)-5-methylimidazo(5,1-f)(1,2,4)triazin-4 (3H)-one inhibits the reaction [Corticosterone results in decreased expression of BDNF protein]] (PMID 22850435)
- Clozapine inhibits the reaction [Corticosterone results in increased activity of CAT protein] (PMID 14730115)
- Clozapine inhibits the reaction [Lipopolysaccharides inhibits the reaction [Corticosterone results in increased activity of CAT protein]] (PMID 14730115)
- Lipopolysaccharides inhibits the reaction [Corticosterone results in increased activity of CAT protein] (PMID 14730115)
- Sulpiride promotes the reaction [Lipopolysaccharides inhibits the reaction [Corticosterone results in increased activity of CAT protein]] (PMID 14730115)
- Butyric Acid inhibits the reaction [[Permethrin co-treated with Pyridostigmine Bromide co-treated with Corticosterone] results in increased expression of CCL2 mRNA] (PMID 29751049)
- [Corticosterone co-treated with Isoflurophate] results in increased expression of CCL2 mRNA (PMID 29846716)
- [Corticosterone co-treated with O,O-diethyl O-3,5,6-trichloro-2-pyridyl phosphate] results in increased expression of CCL2 mRNA (PMID 29846716)
- Corticosterone promotes the reaction [Isoflurophate results in increased expression of CCL2 mRNA] (PMID 28500787)
- Corticosterone promotes the reaction [O,O-diethyl O-3,5,6-trichloro-2-pyridyl phosphate results in increased expression of CCL2 mRNA] (PMID 28500787)
- [Permethrin co-treated with Pyridostigmine Bromide co-treated with Corticosterone] results in increased expression of CCL2 mRNA (PMID 29751049)
- Physostigmine inhibits the reaction [Corticosterone results in decreased expression of CCL2 mRNA] (PMID 28500787)
- Butyric Acid inhibits the reaction [[Permethrin co-treated with Pyridostigmine Bromide co-treated with Corticosterone] results in increased expression of CD68 mRNA] (PMID 29751049)
- [Permethrin co-treated with Pyridostigmine Bromide co-treated with Corticosterone] results in increased expression of CD68 mRNA (PMID 29751049)
- [Corticosterone results in increased phosphorylation of NDRG1 protein] which results in increased expression of and results in increased localization of CDH2 protein (PMID 21655274)
- [Permethrin co-treated with Pyridostigmine Bromide co-treated with Corticosterone] results in increased expression of CLDN2 protein (PMID 29751049)
- CNR1 gene mutant form results in increased abundance of Corticosterone (PMID 15081793)
- Edaravone inhibits the reaction [Corticosterone results in decreased expression of COMT mRNA] (PMID 31344373)
- 2-(3,4-dimethoxybenzyl)-7-(1-(1-hydroxyethyl)-4-phenylbutyl)-5-methylimidazo(5,1-f)(1,2,4)triazin-4 (3H)-one inhibits the reaction [Corticosterone results in decreased expression of CREBBP protein] (PMID 22850435)
- KT 5823 inhibits the reaction [2-(3,4-dimethoxybenzyl)-7-(1-(1-hydroxyethyl)-4-phenylbutyl)-5-methylimidazo(5,1-f)(1,2,4)triazin-4 (3H)-one inhibits the reaction [Corticosterone results in decreased expression of CREBBP protein]] (PMID 22850435)
- CRH protein affects the reaction [[DUSP8 protein affects the susceptibility to Dietary Fats] which affects the abundance of Corticosterone] (PMID 32780722)
- CRH protein results in increased abundance of Corticosterone (PMID 21359208)
- [Corticosterone results in increased phosphorylation of NDRG1 protein] which results in increased expression of and results in increased localization of CTNNA1 protein (PMID 21655274)
- [Corticosterone results in increased phosphorylation of NDRG1 protein] promotes the reaction [NDRG1 protein binds to CTNNB1 protein] (PMID 21655274)
- [Corticosterone results in increased phosphorylation of NDRG1 protein] which results in increased expression of and results in increased localization of CTNNB1 protein (PMID 21655274)
- Mifepristone inhibits the reaction [Corticosterone results in increased expression of DKK1 protein] (PMID 21304589)
- NR3C1 protein promotes the reaction [Corticosterone results in increased expression of DKK1 protein] (PMID 21304589)
- Ascorbic Acid inhibits the reaction [Corticosterone results in decreased expression of DLG4 protein] (PMID 33872575)
- Ketamine inhibits the reaction [Corticosterone results in decreased expression of DLG4 protein] (PMID 33872575)
- Dexamethasone affects the reaction [[DUSP8 protein affects the susceptibility to Dietary Fats] which affects the abundance of Corticosterone] (PMID 32780722)
- [DUSP8 protein affects the susceptibility to Dietary Fats] which affects the abundance of Corticosterone (PMID 32780722)
- Edaravone inhibits the reaction [Corticosterone results in decreased expression of FKBP5 mRNA] (PMID 31344373)
- GAD1 affects the reaction [2,5-dihydro-2,4,5-trimethylthiazoline results in increased secretion of Corticosterone] (PMID 21219938)
- protosappanin A inhibits the reaction [Corticosterone results in decreased expression of GJA1 protein] (PMID 40054743)
- Fluoxetine inhibits the reaction [Corticosterone results in decreased expression of GNAI2 mRNA] (PMID 19477151)
- Ketamine inhibits the reaction [Corticosterone results in decreased expression of GRIA1 protein] (PMID 33872575)
- Butyric Acid inhibits the reaction [[Permethrin co-treated with Pyridostigmine Bromide co-treated with Corticosterone] results in decreased expression of HCAR2 protein] (PMID 29751049)
- [Permethrin co-treated with Pyridostigmine Bromide co-treated with Corticosterone] results in decreased expression of HCAR2 protein (PMID 29751049)
- Butyric Acid inhibits the reaction [[Permethrin co-treated with Pyridostigmine Bromide co-treated with Corticosterone] results in increased secretion of HMGB1 protein] (PMID 29751049)
- [Permethrin co-treated with Pyridostigmine Bromide co-treated with Corticosterone] results in increased secretion of HMGB1 protein (PMID 29751049)
- Corticosterone promotes the reaction [[trimethyltin chloride results in increased abundance of trimethyltin] which results in increased expression of HSD11B1 mRNA] (PMID 30993381)
- HSD11B1 gene mutant form results in decreased abundance of Corticosterone (PMID 25061560)
- HSD11B1 protein results in increased chemical synthesis of Corticosterone (PMID 16751407)
- Mifepristone inhibits the reaction [Corticosterone promotes the reaction [[trimethyltin chloride results in increased abundance of trimethyltin] which results in increased expression of HSD11B1 mRNA]] (PMID 30993381)
- Spironolactone inhibits the reaction [Corticosterone promotes the reaction [[trimethyltin chloride results in increased abundance of trimethyltin] which results in increased expression of HSD11B1 mRNA]] (PMID 30993381)
- [[trimethyltin chloride results in increased abundance of trimethyltin] which co-treated with Corticosterone] results in increased expression of HSD11B1 mRNA (PMID 30993381)
- HSD11B2 protein results in increased metabolism of Corticosterone (PMID 22796344)
- Butyric Acid inhibits the reaction [[Permethrin co-treated with Pyridostigmine Bromide co-treated with Corticosterone] results in increased expression of and results in increased secretion of IL1B protein] (PMID 29751049)
- Butyric Acid inhibits the reaction [[Permethrin co-treated with Pyridostigmine Bromide co-treated with Corticosterone] results in increased expression of IL1B mRNA] (PMID 29751049)
- [Corticosterone co-treated with Isoflurophate] results in increased expression of IL1B mRNA (PMID 28500787, 29846716)
- [Corticosterone co-treated with O,O-diethyl O-3,5,6-trichloro-2-pyridyl phosphate] results in increased expression of IL1B mRNA (PMID 29846716)
- IL1B protein results in increased chemical synthesis of Corticosterone (PMID 12773775)
- O,O-diethyl O-3,5,6-trichloro-2-pyridyl phosphate affects the reaction [Corticosterone affects the expression of IL1B mRNA] (PMID 28500787)
- [Permethrin co-treated with Pyridostigmine Bromide co-treated with Corticosterone] results in increased expression of and results in increased secretion of IL1B protein (PMID 29751049)
- [Permethrin co-treated with Pyridostigmine Bromide co-treated with Corticosterone] results in increased expression of IL1B mRNA (PMID 29751049)
- Physostigmine affects the reaction [Corticosterone affects the expression of IL1B mRNA] (PMID 28500787)
- [Corticosterone co-treated with Physostigmine] results in decreased expression of IL6 mRNA (PMID 28500787)
- Corticosterone inhibits the reaction [O,O-diethyl O-3,5,6-trichloro-2-pyridyl phosphate results in decreased expression of IL6 mRNA] (PMID 29846716)
- Corticosterone promotes the reaction [[trimethyltin chloride results in increased abundance of trimethyltin] which results in increased expression of IL6 mRNA] (PMID 30993381)
- Isoflurophate inhibits the reaction [Corticosterone results in decreased expression of IL6 mRNA] (PMID 28500787)
- O,O-diethyl O-3,5,6-trichloro-2-pyridyl phosphate inhibits the reaction [Corticosterone results in decreased expression of IL6 mRNA] (PMID 29846716)
- [Pyridostigmine Bromide co-treated with Corticosterone] results in decreased expression of IL6 mRNA (PMID 28500787)
- Spironolactone inhibits the reaction [Corticosterone promotes the reaction [[trimethyltin chloride results in increased abundance of trimethyltin] which results in increased expression of IL6 mRNA]] (PMID 30993381)
- 1,2-bis(2-aminophenoxy)ethane N,N,N',N'-tetraacetic acid acetoxymethyl ester inhibits the reaction [Corticosterone results in decreased expression of KDR protein] (PMID 21647420)
- Calcium promotes the reaction [Corticosterone results in decreased expression of KDR protein] (PMID 21647420)
- Corticosterone inhibits the reaction [KDR protein binds to NR3C1 protein] (PMID 21647420)
- Mifepristone inhibits the reaction [Corticosterone results in decreased expression of KDR protein] (PMID 21647420)
- NR3C1 protein promotes the reaction [Corticosterone results in decreased expression of KDR protein] (PMID 21647420)
- 1-(3-chlorophenyl)piperazine inhibits the reaction [Corticosterone results in decreased expression of LEP protein] (PMID 28186389)
- 8-(5-(5-amino-2,4-dimethoxyphenyl)-5-oxopentyl)-1,3,8-triazaspiro(4.5)decane-2,4-dione inhibits the reaction [1-(3-chlorophenyl)piperazine inhibits the reaction [Corticosterone results in decreased expression of LEP protein]] (PMID 28186389)
- Butyric Acid inhibits the reaction [[Permethrin co-treated with Pyridostigmine Bromide co-treated with Corticosterone] results in increased secretion of LEP protein] (PMID 29751049)
- [Permethrin co-treated with Pyridostigmine Bromide co-treated with Corticosterone] results in increased secretion of LEP protein (PMID 29751049)
- [Corticosterone co-treated with Isoflurophate] results in increased expression of LIF mRNA (PMID 28500787, 29846716)
- [Corticosterone co-treated with O,O-diethyl O-3,5,6-trichloro-2-pyridyl phosphate] results in increased expression of LIF mRNA (PMID 28500787, 29846716)
- [Corticosterone co-treated with Physostigmine] results in decreased expression of LIF mRNA (PMID 28500787)
- LRRK2 protein mutant form promotes the reaction [Paraquat results in increased secretion of Corticosterone] (PMID 31174552)
- LRRK2 protein mutant form results in increased secretion of Corticosterone (PMID 31174552)
- LRRK2 protein results in increased secretion of Corticosterone (PMID 31174552)
- 2-(3,4-dimethoxybenzyl)-7-(1-(1-hydroxyethyl)-4-phenylbutyl)-5-methylimidazo(5,1-f)(1,2,4)triazin-4 (3H)-one inhibits the reaction [Corticosterone results in increased phosphorylation of MAPK1 protein] (PMID 22850435)
- KT 5823 inhibits the reaction [2-(3,4-dimethoxybenzyl)-7-(1-(1-hydroxyethyl)-4-phenylbutyl)-5-methylimidazo(5,1-f)(1,2,4)triazin-4 (3H)-one inhibits the reaction [Corticosterone results in increased phosphorylation of MAPK1 protein]] (PMID 22850435)
- 2-(3,4-dimethoxybenzyl)-7-(1-(1-hydroxyethyl)-4-phenylbutyl)-5-methylimidazo(5,1-f)(1,2,4)triazin-4 (3H)-one inhibits the reaction [Corticosterone results in increased phosphorylation of MAPK3 protein] (PMID 22850435)
- KT 5823 inhibits the reaction [2-(3,4-dimethoxybenzyl)-7-(1-(1-hydroxyethyl)-4-phenylbutyl)-5-methylimidazo(5,1-f)(1,2,4)triazin-4 (3H)-one inhibits the reaction [Corticosterone results in increased phosphorylation of MAPK3 protein]] (PMID 22850435)
- [Corticosterone results in increased phosphorylation of SGK1 protein] which results in increased phosphorylation of NDRG1 protein (PMID 21655274)
- Corticosterone binds to and results in increased activity of NR1I3 protein (PMID 18832183)
- Corticosterone inhibits the reaction [Androstane-3,17-diol binds to and results in decreased activity of NR1I3 protein] (PMID 18832183)
- 2-(2-amino-3-methoxyphenyl)-4H-1-benzopyran-4-one promotes the reaction [Carbamazepine inhibits the reaction [Corticosterone results in increased activity of NR3C1 protein]] (PMID 15249158)
- 2-(2-amino-3-methoxyphenyl)-4H-1-benzopyran-4-one promotes the reaction [Lithium inhibits the reaction [Corticosterone results in increased activity of NR3C1 protein]] (PMID 15249158)
- 2-(2-amino-3-methoxyphenyl)-4H-1-benzopyran-4-one promotes the reaction [Valproic Acid inhibits the reaction [Corticosterone results in increased activity of NR3C1 protein]] (PMID 15249158)
- Carbamazepine inhibits the reaction [Corticosterone results in increased activity of NR3C1 protein] (PMID 15249158)
- Chlorpromazine inhibits the reaction [Corticosterone results in increased activity of NR3C1 protein] (PMID 16581232)
- Clozapine inhibits the reaction [Corticosterone results in increased activity of NR3C1 protein] (PMID 16581232)
- Lithium inhibits the reaction [Corticosterone results in increased activity of NR3C1 protein] (PMID 15249158)
- Mifepristone inhibits the reaction [Corticosterone results in decreased expression of NR3C1 protein] (PMID 21647420)
- Mifepristone inhibits the reaction [Corticosterone results in increased activity of NR3C1 protein] (PMID 15249158)
- NR3C1 protein affects the abundance of Corticosterone (PMID 10509797)
- Pregnanolone analog inhibits the reaction [Corticosterone results in increased activity of NR3C1 protein] (PMID 16581232)
- Pregnanolone inhibits the reaction [Corticosterone results in increased activity of NR3C1 protein] (PMID 16581232)
- pyrazolanthrone inhibits the reaction [Valproic Acid inhibits the reaction [Corticosterone results in increased activity of NR3C1 protein]] (PMID 15249158)
- Valproic Acid inhibits the reaction [Corticosterone results in increased activity of NR3C1 protein] (PMID 15249158)
- Butyric Acid inhibits the reaction [[Permethrin co-treated with Pyridostigmine Bromide co-treated with Corticosterone] results in decreased expression of OCLN protein] (PMID 29751049)
- [Permethrin co-treated with Pyridostigmine Bromide co-treated with Corticosterone] results in decreased expression of OCLN protein (PMID 29751049)
- [Corticosterone co-treated with Isoflurophate] results in increased expression of OSM mRNA (PMID 28500787, 29846716)
- [Corticosterone co-treated with Physostigmine] results in increased expression of OSM mRNA (PMID 28500787, 29846716)
- Corticosterone promotes the reaction [O,O-diethyl O-3,5,6-trichloro-2-pyridyl phosphate results in increased expression of OSM mRNA] (PMID 28500787)
- Mifepristone inhibits the reaction [Corticosterone results in increased expression of PDE2A protein] (PMID 22850435)
- Corticosterone results in increased phosphorylation of and results in increased activity of PDK1 protein (PMID 21655274)
- [Corticosterone results in increased phosphorylation of and results in increased activity of PDK1 protein] which results in increased phosphorylation of and results in increased activity of SGK1 protein (PMID 21655274)
- PDYN protein promotes the reaction [Cocaine results in increased abundance of Corticosterone] (PMID 17532787)
- Butyric Acid inhibits the reaction [[Permethrin co-treated with Pyridostigmine Bromide co-treated with Corticosterone] results in increased expression of PFKP mRNA] (PMID 29751049)
- [Permethrin co-treated with Pyridostigmine Bromide co-treated with Corticosterone] results in increased expression of PFKP mRNA (PMID 29751049)
- TLR4 gene mutant form inhibits the reaction [[Permethrin co-treated with Pyridostigmine Bromide co-treated with Corticosterone] results in increased expression of PFKP mRNA] (PMID 29751049)
- lipopolysaccharide, Escherichia coli O111 B4 inhibits the reaction [POMC protein modified form results in increased secretion of Corticosterone] (PMID 27052214)
- POMC protein modified form results in increased secretion of Corticosterone (PMID 27052214)
- Resveratrol inhibits the reaction [lipopolysaccharide, Escherichia coli O111 B4 inhibits the reaction [POMC protein modified form results in increased secretion of Corticosterone]] (PMID 27052214)
- Butyric Acid inhibits the reaction [[Permethrin co-treated with Pyridostigmine Bromide co-treated with Corticosterone] results in increased expression of PPARA mRNA] (PMID 29751049)
- [Permethrin co-treated with Pyridostigmine Bromide co-treated with Corticosterone] results in increased expression of PPARA mRNA (PMID 29751049)
